Organism: Homo sapiens
Source: CORUM
Cell line: human vascular smooth muscle cells
Purification: coimmunoprecipitation
Reference: PMID 28862946

Subunits (2):
- ACKR3 (atypical chemokine receptor 3): Atypical chemokine receptor 3
- ADRA1A (adrenoceptor alpha 1A): Alpha-1A adrenergic receptor

Complex: ACKR3-ADRA1A complex
Functions: G protein-coupled receptor signaling pathway; adrenergic receptor signaling pathway
